TCA cycle IV (2-oxoglutarate decarboxylase) in an organism that the file does not name
Subsystem of OptFlux repository model iCyc792, a genome-scale metabolic model of an organism that the file does not name. It holds 1 reaction and 1 gene.
The model file names no subsystems; reactions are grouped by the subsystem or pathway that their identifiers have in BiGG, VMH, KEGG or MetaCyc, so a group may be only a fragment of its pathway.

- 2-Oxoglutarate + H+ -> CO2 + 4-Oxobutanoate in the cytosol. 2-Oxoglutarate carboxy-lyase (EC 4.1.1.71), encoded by PCC7424_0688.